Plant Extracts (part 1 of 21)
Homo sapiens, Comparative Toxicogenomics Database, MeSH D010936

Plant Extracts results in decreased expression of mRNA:
- ABHD14B, ACHE, AKAP1, ARG1, ATIC, BYSL, CAD, CALR, CDK4, DACH1, DDX51, DKC1, DPH2, ESRRB, EXOSC2, EXOSC5, EXOSC7, FARSB, FKBP1A, FLT4, FPGS, FTSJ1, G6PC3, GCSH, HPDL, IFRD2, IMP4, IPO4, LMNB2, LY6E, LYL1, LYPLA2, MAPK3, MARS2, MATK, MRPL12, MRPL4, MRPS7, MRTO4, MYBBP1A, NIFK, NOP56, NOP58, NSMF, ODC1, OSBPL1A, P2RY2, PA2G4, PAICS, PEMT, PGAM1, POLDIP3, POLE3, POLR1B, POLR1C, POLR3K, PPARGC1B, PPAT, PPIL1, PSMG1, PUS1, PYCR1, QDPR, RCL1, RDH13, RFC1, RGR, RHOXF2, RPL22, RUVBL1, SFXN4, SLC25A10, SLC29A1, SLC2A4RG, SLC39A3, SNU13, SPRY1, SRM, SRSF7, TOMM40, UMPS, UNG (PMID 24677778)
- ABCC1, ARHGAP4, BCR, BRCC3, CD79A, CEBPG, FLT3LG, FTH1, GSTP1, HSPD1, IRF4, MAP2K1, NPM1, PARP1, RAC1, RPL6, STAT1, TCF3, TCF7, TK1, TOP1, TOP2A, XCL1, XRCC1 (PMID 15465739)
- ATF5, CASP8, CKAP2, CYCS, DPF1, FAIM, HMGB1, JADE1, NME2, PSEN2, RPS3A (PMID 21920417)
- AKT2, CASP3, CTNNB1, HIF1A, JAK1, JAK2, PIK3CA, PIK3R1, STAT3, STAT6 (PMID 30597948)
- FGA, FGG, GSTA2, NUDT3, OAT, PDZK1, SCAMP1 (PMID 18061397)
- CCNB1, CDC25C, CDK1, KRT14, KRT5 (PMID 25051199)
- APP, BAX, NOS1, NOS2 (PMID 16962711)
- MT-ATP8, MT-CO1, RNR2, SRXN1 (PMID 34015425)
- ICAM1, RELA, VCAM1, VEGFA (PMID 23996930)
- AURKA, FOS, NUCLEOLIN (PMID 25056133)
- CCR2, CCR3, CCR5 (PMID 12462994)
- CYP1A2, CYP2C9, CYP3A4 (PMID 19041297)
- CYP2D6, CYP2E1, CYP3A7 (PMID 24446304)
- PLAU, SERPINE1, TIMP2 (PMID 22144737)
- CXCL8, IL6 (PMID 16243974)
- IL4, TNF (PMID 24832111)
- MYC, SKP2 (PMID 24095829)
- AKT1 (PMID 22740904)
- MT-ATP6 (PMID 31904472)
- BCL2 (PMID 23911803)
- CYP1A1 (PMID 28985473)
- CYP1B1 (PMID 26134484)
- DCT (PMID 17473463)
- FANCG (PMID 21750350)
- GPX2 (PMID 17210444)
- HSD3B2 (PMID 23065845)
- IL10 (PMID 31112703)
- IL1A (PMID 24927667)
- IL1B (PMID 25449198)
- MMP1 (PMID 27536082)
- MMP2 (PMID 20482751)
- TP53 (PMID 22143989)
- TYR (PMID 19288216)

Plant Extracts results in increased expression of mRNA:
- ASH1L, BMF, CX3CL1, CXCL2, CXCL5, CXCL6, CXCL8, EGFL6, EPSTI1, FAM43A, FGD4, FGF9, HERC6, IFI27, IFI44, IFIH1, IFIT1, IFIT2, IFIT3, IL1B, IL7, IRF9, ITGB8, KCNE4, KLF5, LRRN3, MAOB, MX1, MX2, OAS1, OAS3, PARP14, PNPLA8, RIGI, RTP4, RUFY3, SAMD9, STC2, TIPARP, TNFAIP2, TNFAIP6, TXNIP, USP18, XAF1, YTHDC2, ZC3H12A, ZNF644 (PMID 21297082)
- BSG, CD81, CSF2RB, ETS1, GRN, HCFC1, HOXD3, ICAM1, IL10, IL2RA, IL4, IRAK1, IRF2, ITGA2B, ITGAL, MIF, MLF2, NUP214, PBX2, POU3F2, PRRC2A, SELL, SLC20A1, STAT6, TCF7, TNK2, XCR1, ZNF593 (PMID 15465739)
- ABCC1, ABCC2, CASP10, CHST3, CYP24A1, EPO, GSTA4, GSTT2, NFKB2, NFKBIB, PTPN6, PTPRJ, TGFA, UGT2B7 (PMID 18351577)
- APOE, BIRC3, BIRC7, CD70, CDKN1A, DDIT3, EAF2, PHLDA1, RRAGC, SQSTM1, TNFAIP3, TNFSF9, TP53INP1 (PMID 21920417)
- AGR2, AREG, CEACAM6, CYP1B1, DDX21, FOS, HSP90AA1, MMP1, ODC1, TFRC, UGT1A6, ZKSCAN4 (PMID 18061397)
- MT-ATP8, MT-CO1, MT-CO3, MT-ND3, MT-ND4, MT-ND4L, MT-ND5, OSGIN1, RNR2 (PMID 31904472)
- ACOT12, CAPN2, GFAP, POU4F3 (PMID 24677778)
- AIFM1, CASP3, CASP9, ENDOG (PMID 26122529)
- CYP1A2, CYP2C19, CYP2D6, CYP2E1 (PMID 15629189)
- BGLAP, RUNX2, SP7 (PMID 37664926)
- COL1A1, ELN, HAS2 (PMID 27536082)
- MT-ND2, MT-ND6, UCP2 (PMID 34015425)
- AKT1, CYCS (PMID 22705325)
- ATP2B1, ATP2B4 (PMID 22222932)
- GPX2, HMOX1 (PMID 17210444)
- PGR, TFF1 (PMID 11368622)
- RELB, TYK2 (PMID 30597948)
- ABCB1 (PMID 18439772)
- BAX (PMID 23911803)
- BCL2 (PMID 16962711)
- BCL2L1 (PMID 25056133)
- CDH1 (PMID 31112703)
- CYP1A1 (PMID 11064004)
- CYP2B6 (PMID 23850985)
- CYP3A4 (PMID 12695340)
- GCLC (PMID 11864778)
- IL2 (PMID 21281968)
- LPL (PMID 15975614)
- MIR126 (PMID 23996930)
- NFE2L2 (PMID 24141985)
- NOS3 (PMID 17278969)
- NQO1 (PMID 24646717)
- PPARA (PMID 16680075)
- PPARG (PMID 24446304)
- PTGS2 (PMID 22563892)
- RARB (PMID 33058988)
- TP53 (PMID 22143989)
- TXN (PMID 19123792)

Plant Extracts results in decreased expression of protein:
- GRB2, MAP2K7, MAP3K3, PTGS2, PTK2, RELA, RHOA, ROCK1, SOS1 (PMID 23955962)
- ATF6, DDIT3, EIF2AK3, ERN1, HSPA5, NFKB1 (PMID 22685690)
- CDH2, FN1, FOS, JUN, PLAU, VIM (PMID 28371048)
- APP, BAX, CASP3, NOS1, NOS2 (PMID 16962711)
- BIRC2, BIRC5, CASP8, CASP9 (PMID 24021570)
- BIRC3, CFLAR, MCL1, XIAP (PMID 25449198)
- CCNA2, CDK2, E2F1, RBL1 (PMID 15327971)
- CD44, ITGA2, NANOG, SNAI1 (PMID 35146896)
- ABCC1, STAT1, TOP1 (PMID 15465739)
- ACE2, TMPRSS2 (PMID 33221759)
- BCL2, HIF1A (PMID 20670616)
- BID, CDK1 (PMID 26122529)
- CCND1, CDK4 (PMID 21429724)
- CCNE1, FASLG (PMID 24677778)
- CYP2C9, CYP3A4 (PMID 19041297)
- ERBB2, MMP2 (PMID 20482751)
- ICAM1, VCAM1 (PMID 23996930)
- IL4, TNF (PMID 24832111)
- MYC, SKP2 (PMID 24095829)
- AKT1 (PMID 22740904)
- BCL2L1 (PMID 17619071)
- CCR3 (PMID 12462994)
- CDK6 (PMID 15930460)
- CGB3 (PMID 22222932)
- DCT (PMID 17473463)
- ESR1 (PMID 32986415)
- FANCG (PMID 21750350)
- IL2 (PMID 12412711)
- KEAP1 (PMID 21972102)
- MMP3 (PMID 27536082)
- NFKB2 (PMID 27369807)
- SNCA (PMID 29976995)
- VEGFA (PMID 14666653)

Plant Extracts results in increased expression of protein:
- APAF1, CAT, CDC25A, CDKN1B, FASLG, TNFSF10 (PMID 26122529)
- CXCL5, CXCL8, IL1B, ILK, KLF5 (PMID 21297082)
- CASP8, CASP9, FADD (PMID 24534064)
- ESR1, ESR2, GPER1 (PMID 29360751)
- BAX, FAS (PMID 17619071)
- BCL2, SOD1 (PMID 16962711)
- BID, CDK2 (PMID 24677778)
- ELN, MAPK1 (PMID 27536082)
- HMOX1, TXNRD1 (PMID 18304597)
- TNFRSF10A, TNFRSF1A (PMID 18070620)
- AIFM1 (PMID 25770932)
- BAD (PMID 20670616)
- BGLAP (PMID 37664926)
- CALB1 (PMID 22222932)
- CDH1 (PMID 28371048)
- CDKN1A (PMID 15327971)
- CTNNA1 (PMID 35146896)
- CTNNB1 (PMID 22685690)
- CYP1A1 (PMID 11064004)
- GCLC (PMID 30626086)
- H2AX (PMID 31157515)
- HDAC1 (PMID 18709356)
- IL2 (PMID 3263331)
- MCL1 (PMID 20229524)
- NFE2L2 (PMID 24141985)
- NQO1 (PMID 26473469)
- PTGS2 (PMID 25051199)
- RARB (PMID 33058988)
- SOD2 (PMID 22902249)
- TNFRSF10B (PMID 24021570)
- TP53 (PMID 18834353)

Plant Extracts results in increased activity of protein:
- CASP3, CASP9 (PMID 17935706)
- CYP1A1, NQO1 (PMID 15560888)
- CYP1A2, CYP3A4 (PMID 15025748)
- GCLC, HMOX1 (PMID 23485615)
- LPL, PPARA (PMID 15975614)
- ABCB1 (PMID 12545142)
- AHR (PMID 19794518)
- AR (PMID 17261169)
- CASP6 (PMID 20600805)
- CASP7 (PMID 22705325)
- CASP8 (PMID 18070620)
- CAT (PMID 16413416)
- CYP2E1 (PMID 15974642)
- HSF1 (PMID 34170685)
- NFE2L2 (PMID 21972102)
- NOS2 (PMID 28811126)
- NOS3 (PMID 17278969)
- NR1I2 (PMID 15627040)
- NR1I3 (PMID 23850985)
- PPARG (PMID 24371453)
- PRKCD (PMID 30626086)

Plant Extracts results in decreased activity of protein:
- CYP2B6, CYP2C19, CYP2C8 (PMID 20828605)
- CYP2D6, CYP2E1, CYP3A5 (PMID 15900287)
- MMP2, MMP9, PLAU (PMID 22144737)
- ABCB1, CYP3A4 (PMID 15627040)
- ACHE, BCHE (PMID 31125207)
- ABCC2 (PMID 15729621)
- AGTRAP (PMID 24454499)
- CAT (PMID 25770932)
- CES1 (PMID 37716419)
- CYP1A2 (PMID 23850985)
- CYP2C9 (PMID 15992226)
- PTGS2 (PMID 30291943)
- SP1 (PMID 23201449)
- SRD5A1 (PMID 8142312)
- TYR (PMID 17473463)
- XDH (PMID 19446539)

Plant Extracts results in increased phosphorylation of protein:
- MAP3K5, MAPK1, MAPK3, MAPK8, MAPK9 (PMID 20206247)
- MAP2K1, MAP2K2, RAF1 (PMID 21297082)
- EGFR, SRC (PMID 25051199)
- ACACA (PMID 27234712)
- AKT1 (PMID 25603236)
- CHEK1 (PMID 22143989)
- GSK3B (PMID 31877369)
- NOS3 (PMID 20230881)
- PECAM1 (PMID 17559545)
- STK11 (PMID 27916511)

Plant Extracts affects the expression of mRNA:
- BAX, BIRC2, BIRC3, CDKN1A, GADD45A, HSP90AA1, HSPB1, IL2, IL2RA, MDM2, ODC1, PTCH1 (PMID 12878215)
- CASP8, MCL1 (PMID 30597948)
- CYP3A4 (PMID 24446304)

Plant Extracts results in increased expression of:
- MIR143, MIR1915, MIR199B, MIR23A, MIR26A1, MIR26B, MIR29C, MIR30A, MIR361, MIR93, MIR99A (PMID 21750350)
- BAX, CDKN1A, TP53 (PMID 21300767)

Plant Extracts results in decreased phosphorylation of protein:
- EIF2AK3, MAPK1, MAPK3, VEGFA (PMID 23955962)
- JUN, PRKD1, SYK (PMID 24832111)
- AKT1, GSK3B (PMID 22685690)
- PTK2, SRC (PMID 27322511)
- PXN (PMID 28371048)
- RB1 (PMID 15327971)

Plant Extracts results in increased cleavage of protein:
- BID, DFFA, MCL1, PARP1 (PMID 17619071)
- CASP3, CASP7, CASP8, CASP9 (PMID 20229524)

Plant Extracts results in increased expression of protein modified form:
- MAPK1, MAPK3 (PMID 22222932)
- CASP9 (PMID 35146896)
- H2AX (PMID 21750350)
- KRT18 (PMID 22907900)
- NFE2L2 (PMID 21972102)

Plant Extracts results in decreased expression of:
- MIR150, MIR1914, MIR487B, VTRNA2-1 (PMID 21750350)
- NOS2 (PMID 23996930)
- PTGS2 (PMID 24832111)

Plant Extracts results in increased secretion of protein:
- CCL5, CXCL8 (PMID 21297082)
- IL1B, TNF (PMID 29217270)
- IL2 (PMID 21281968)

Plant Extracts binds to protein:
- ESR1, ESR2 (PMID 11368622)
- AHR (PMID 15830838)
- PPARG (PMID 14608046)

Plant Extracts results in decreased secretion of protein:
- CXCL8, IL1B, MUC5AC (PMID 27369807)
- APP (PMID 16962711)

Plant Extracts affects the localization of protein:
- BAX (PMID 20600805)
- CYCS (PMID 19497414)
- NFE2L2 (PMID 18304597)
- SP1 (PMID 23201449)

Plant Extracts analog results in increased expression of protein:
- BMI1, CDH2, POU5F1, VIM (PMID 25447409)

Plant Extracts analog results in increased expression of mRNA:
- CD44, HOTAIR, MALAT1, PROM1 (PMID 25447409)

Plant Extracts results in decreased susceptibility to protein:
- AGT (PMID 23994555)
- TNF (PMID 17984121)
- TNFSF10 (PMID 20971099)

Plant Extracts affects the expression of protein:
- ANXA5 (PMID 22143989)

Plant Extracts results in increased localization of protein:
- BAX (PMID 18070620)

Plant Extracts results in increased expression of protein alternative form:
- BID (PMID 20229524)

Plant Extracts affects the activity of protein:
- CAT (PMID 19288216)

Plant Extracts analog results in decreased expression of protein:
- CDH1 (PMID 25447409)

Plant Extracts results in decreased degradation of protein:
- CDKN1B (PMID 24095829)

Plant Extracts analog results in increased secretion of protein:
- IL6 (PMID 25447409)

Plant Extracts analog results in increased phosphorylation of protein:
- STAT3 (PMID 25447409)

Interactions in context:
- [Plant Extracts co-treated with Resveratrol] results in decreased expression of A3GALT2 mRNA (PMID 23557933)
- [Plant Extracts co-treated with Resveratrol] results in decreased expression of A4GALT mRNA (PMID 23557933)
- [Plant Extracts co-treated with Resveratrol] results in increased expression of AAGAB mRNA (PMID 23557933)
- [Plant Extracts co-treated with Resveratrol] results in increased expression of AAMDC mRNA (PMID 23557933)
- [Plant Extracts co-treated with Resveratrol] results in increased expression of AAMP mRNA (PMID 23557933)
- [Plant Extracts co-treated with Resveratrol] results in decreased expression of AATK mRNA (PMID 23557933)
- Plant Extracts affects the reaction [ABCB1 protein results in increased transport of Cyclosporine] (PMID 12545142)
- Plant Extracts promotes the reaction [ABCB1 protein results in increased transport of fexofenadine] (PMID 12545142)
- [Plant Extracts results in decreased activity of ABCB1 protein] which results in decreased export of Digoxin (PMID 15890377)
- Plant Extracts results in increased expression of and results in increased activity of ABCB1 protein (PMID 18439772)
- [Plant Extracts co-treated with Resveratrol] results in decreased expression of ABCB5 mRNA (PMID 23557933)
- [Plant Extracts co-treated with Resveratrol] results in increased expression of ABCB7 mRNA (PMID 23557933)
- [Plant Extracts co-treated with Resveratrol] results in decreased expression of ABCC8 mRNA (PMID 23557933)
- [Plant Extracts co-treated with Resveratrol] results in increased expression of ABCD3 mRNA (PMID 23557933)
- [Plant Extracts co-treated with Resveratrol] results in increased expression of ABCF3 mRNA (PMID 23557933)
- Plant Extracts affects the reaction [Lipopolysaccharides affects the expression of ABCG2 mRNA] (PMID 28070326)
- [Plant Extracts co-treated with Resveratrol] results in decreased expression of ABCG8 mRNA (PMID 23557933)
- [Plant Extracts co-treated with Resveratrol] results in decreased expression of ABHD1 mRNA (PMID 23557933)
- [Plant Extracts co-treated with Resveratrol] results in decreased expression of ABHD14A mRNA (PMID 23557933)
- [Plant Extracts co-treated with Resveratrol] results in decreased expression of ABHD14B mRNA (PMID 23557933)
- [Plant Extracts co-treated with Resveratrol] results in decreased expression of ABHD17A mRNA (PMID 23557933)
- [Plant Extracts co-treated with Resveratrol] results in decreased expression of ABHD17AP4 mRNA (PMID 23557933)
- [Plant Extracts co-treated with Resveratrol] results in increased expression of ABHD3 mRNA (PMID 23557933)
- [Plant Extracts co-treated with Resveratrol] results in increased expression of ABI1 mRNA (PMID 23557933)
- [Plant Extracts co-treated with Resveratrol] results in decreased expression of ABI3BP mRNA (PMID 23557933)
- [Plant Extracts co-treated with Resveratrol] results in increased expression of ABRACL mRNA (PMID 23557933)
- [Plant Extracts co-treated with Resveratrol] results in increased expression of ABRAXAS2 mRNA (PMID 23557933)
- [Plant Extracts co-treated with Resveratrol] results in increased expression of ACACA mRNA (PMID 23557933)
- [Plant Extracts co-treated with Resveratrol] results in increased expression of ACAD10 mRNA (PMID 23557933)
- [Plant Extracts co-treated with Resveratrol] results in increased expression of ACAD11 mRNA (PMID 23557933)
- [Plant Extracts co-treated with Resveratrol] results in increased expression of ACAD9 mRNA (PMID 23557933)
- [Plant Extracts co-treated with Resveratrol] results in increased expression of ACADM mRNA (PMID 23557933)
- [Plant Extracts co-treated with Resveratrol] results in decreased expression of ACAN mRNA (PMID 23557933)
- [Plant Extracts co-treated with Resveratrol] results in increased expression of ACAP2 mRNA (PMID 23557933)
- [Plant Extracts co-treated with Resveratrol] results in increased expression of ACBD3 mRNA (PMID 23557933)
- [Plant Extracts co-treated with Resveratrol] results in increased expression of ACBD5 mRNA (PMID 23557933)
- [Plant Extracts co-treated with Resveratrol] results in increased expression of ACBD6 mRNA (PMID 23557933)
- [Plant Extracts co-treated with Resveratrol] results in decreased expression of ACCSL mRNA (PMID 23557933)
- [Plant Extracts co-treated with Resveratrol] results in decreased expression of ACD mRNA (PMID 23557933)
- Plant Extracts binds to and results in decreased activity of ACHE protein (PMID 20350537)
- [Plant Extracts co-treated with Resveratrol] results in decreased expression of ACHE mRNA (PMID 23557933)
- [Plant Extracts co-treated with Resveratrol] results in decreased expression of ACKR1 mRNA (PMID 23557933)
- Plant Extracts affects the reaction [Lipopolysaccharides affects the expression of ACKR3 mRNA] (PMID 28070326)
- [Plant Extracts co-treated with Resveratrol] results in increased expression of ACOT8 mRNA (PMID 23557933)
- [Plant Extracts co-treated with Resveratrol] results in increased expression of ACOT9 mRNA (PMID 23557933)
- [Plant Extracts co-treated with Resveratrol] results in increased expression of ACOX1 mRNA (PMID 23557933)
- [Plant Extracts co-treated with Resveratrol] results in increased expression of ACOX3 mRNA (PMID 23557933)
- [Plant Extracts co-treated with Resveratrol] results in increased expression of ACP3 mRNA (PMID 23557933)
- [Plant Extracts co-treated with Resveratrol] results in decreased expression of ACR mRNA (PMID 23557933)
- [Plant Extracts co-treated with Resveratrol] results in increased expression of ACSL4 mRNA (PMID 23557933)
- [Plant Extracts co-treated with Resveratrol] results in decreased expression of ACSM2A mRNA (PMID 23557933)
- [Plant Extracts co-treated with Resveratrol] results in decreased expression of ACTBL2 mRNA (PMID 23557933)
- [Plant Extracts co-treated with Resveratrol] results in decreased expression of ACTL10 mRNA (PMID 23557933)
- [Plant Extracts co-treated with Resveratrol] results in decreased expression of ACTL6B mRNA (PMID 23557933)
- [Plant Extracts co-treated with Resveratrol] results in decreased expression of ACTL9 mRNA (PMID 23557933)
- [Plant Extracts co-treated with Resveratrol] results in decreased expression of ACTMAP mRNA (PMID 23557933)
- [Plant Extracts co-treated with Resveratrol] results in increased expression of ACTR10 mRNA (PMID 23557933)
- [Plant Extracts co-treated with Resveratrol] results in increased expression of ACTR2 mRNA (PMID 23557933)
- [Plant Extracts co-treated with Resveratrol] results in increased expression of ACTR6 mRNA (PMID 23557933)
- [Plant Extracts co-treated with Resveratrol] results in decreased expression of ACY3 mRNA (PMID 23557933)
- [Plant Extracts co-treated with Resveratrol] results in increased expression of ACYP1 mRNA (PMID 23557933)
- [Plant Extracts co-treated with Resveratrol] results in increased expression of ADA mRNA (PMID 23557933)
- [Plant Extracts co-treated with Resveratrol] results in decreased expression of ADAM11 mRNA (PMID 23557933)
- [Plant Extracts co-treated with Resveratrol] results in increased expression of ADAM17 mRNA (PMID 23557933)
- [Plant Extracts co-treated with Resveratrol] results in decreased expression of ADAM33 mRNA (PMID 23557933)
- [Plant Extracts co-treated with Resveratrol] results in increased expression of ADAM9 mRNA (PMID 23557933)
- Plant Extracts affects the reaction [Lipopolysaccharides affects the expression of ADAMTS1 mRNA] (PMID 28070326)
- [Plant Extracts co-treated with Resveratrol] results in decreased expression of ADAMTS12 mRNA (PMID 23557933)
- [Plant Extracts co-treated with Resveratrol] results in decreased expression of ADAMTS14 mRNA (PMID 23557933)
- [Plant Extracts co-treated with Resveratrol] results in decreased expression of ADAMTS16 mRNA (PMID 23557933)
- [Plant Extracts co-treated with Resveratrol] results in decreased expression of ADAMTS18 mRNA (PMID 23557933)
- [Plant Extracts co-treated with Resveratrol] results in decreased expression of ADAMTS2 mRNA (PMID 23557933)
- [Plant Extracts co-treated with Resveratrol] results in decreased expression of ADAMTS4 mRNA (PMID 23557933)
- [Plant Extracts co-treated with Resveratrol] results in decreased expression of ADAMTS7 mRNA (PMID 23557933)
- [Plant Extracts co-treated with Resveratrol] results in decreased expression of ADAMTSL1 mRNA (PMID 23557933)
- [Plant Extracts co-treated with Resveratrol] results in increased expression of ADAT1 mRNA (PMID 23557933)
- [Plant Extracts co-treated with Resveratrol] results in increased expression of ADAT2 mRNA (PMID 23557933)
- [Plant Extracts co-treated with Resveratrol] results in decreased expression of ADAT3 mRNA (PMID 23557933)
- [Plant Extracts co-treated with Resveratrol] results in decreased expression of ADGRA1 mRNA (PMID 23557933)
- [Plant Extracts co-treated with Resveratrol] results in decreased expression of ADGRF3 mRNA (PMID 23557933)
- [Plant Extracts co-treated with Resveratrol] results in decreased expression of ADGRG2 mRNA (PMID 23557933)
- [Plant Extracts co-treated with Resveratrol] results in decreased expression of ADGRL2 mRNA (PMID 23557933)
- [Plant Extracts co-treated with Resveratrol] results in increased expression of ADH5P4 mRNA (PMID 23557933)
- [Plant Extracts co-treated with Resveratrol] results in decreased expression of ADIG mRNA (PMID 23557933)
- [Plant Extracts co-treated with Resveratrol] results in decreased expression of ADIPOQ mRNA (PMID 23557933)
- [Plant Extracts co-treated with Resveratrol] results in decreased expression of ADM2 mRNA (PMID 23557933)
- [Plant Extracts co-treated with Resveratrol] results in increased expression of ADNP mRNA (PMID 23557933)
- [Plant Extracts co-treated with Resveratrol] results in decreased expression of ADORA1 mRNA (PMID 23557933)
- [Plant Extracts co-treated with Resveratrol] results in decreased expression of ADORA2A mRNA (PMID 23557933)
- [Plant Extracts co-treated with Resveratrol] results in increased expression of ADPGK mRNA (PMID 23557933)
- [Plant Extracts co-treated with Resveratrol] results in decreased expression of ADRA2B mRNA (PMID 23557933)
- [Plant Extracts co-treated with Resveratrol] results in decreased expression of ADRB1 mRNA (PMID 23557933)
- [Plant Extracts co-treated with Resveratrol] results in increased expression of ADSL mRNA (PMID 23557933)
- [Plant Extracts co-treated with Resveratrol] results in decreased expression of AFAP1 mRNA (PMID 23557933)
- [Plant Extracts co-treated with Resveratrol] results in increased expression of AFG2A mRNA (PMID 23557933)
- [Plant Extracts co-treated with Resveratrol] results in increased expression of AFG3L2 mRNA (PMID 23557933)
- [Plant Extracts co-treated with Resveratrol] results in decreased expression of AGBL4 mRNA (PMID 23557933)
- [Plant Extracts co-treated with Resveratrol] results in increased expression of AGFG1 mRNA (PMID 23557933)
- [Plant Extracts co-treated with Resveratrol] results in decreased expression of AGFG2 mRNA (PMID 23557933)
- [Plant Extracts co-treated with Resveratrol] results in increased expression of AGGF1 mRNA (PMID 23557933)
- [Plant Extracts co-treated with Resveratrol] results in increased expression of AGK mRNA (PMID 23557933)
- [Plant Extracts co-treated with Resveratrol] results in increased expression of AGO4 mRNA (PMID 23557933)
- [Plant Extracts co-treated with Resveratrol] results in decreased expression of AGPAT1 mRNA (PMID 23557933)
- [Plant Extracts co-treated with Resveratrol] results in increased expression of AGPAT3 mRNA (PMID 23557933)
- [Plant Extracts co-treated with Resveratrol] results in increased expression of AGPS mRNA (PMID 23557933)
- [Plant Extracts co-treated with Resveratrol] results in decreased expression of AGRN mRNA (PMID 23557933)
- BCL2 mutant form inhibits the reaction [Plant Extracts results in decreased susceptibility to AGT protein] (PMID 23994555)
- [Plant Extracts co-treated with Resveratrol] results in decreased expression of AGT mRNA (PMID 23557933)
- Plant Extracts inhibits the reaction [AGT protein results in decreased expression of BCL2 mRNA] (PMID 23994555)
- Plant Extracts inhibits the reaction [AGT protein results in decreased expression of BCL2 protein] (PMID 23994555)
- Plant Extracts inhibits the reaction [AGT protein results in increased abundance of Reactive Oxygen Species] (PMID 23994555)
- Plant Extracts inhibits the reaction [AGT protein results in increased expression of AGTRAP protein] (PMID 23994555)
- Plant Extracts inhibits the reaction [AGT protein results in increased expression of BAX mRNA] (PMID 23994555)
- Plant Extracts inhibits the reaction [AGT protein results in increased expression of BAX protein] (PMID 23994555)
- Plant Extracts inhibits the reaction [AGT protein results in increased expression of CYBA mRNA] (PMID 23994555)
- Plant Extracts inhibits the reaction [AGT protein results in increased expression of CYBA protein] (PMID 23994555)
- Plant Extracts inhibits the reaction [AGT protein results in increased expression of ICAM1 protein] (PMID 23994555)
- Plant Extracts inhibits the reaction [AGT protein results in increased expression of VCAM1 protein] (PMID 23994555)
- Plant Extracts inhibits the reaction [BCL2 mutant form promotes the reaction [AGT protein results in increased abundance of Reactive Oxygen Species]] (PMID 23994555)
- Plant Extracts inhibits the reaction [BCL2 mutant form promotes the reaction [AGT protein results in increased expression of AGTRAP protein]] (PMID 23994555)
- Plant Extracts inhibits the reaction [BCL2 mutant form promotes the reaction [AGT protein results in increased expression of BAX mRNA]] (PMID 23994555)
- Plant Extracts inhibits the reaction [BCL2 mutant form promotes the reaction [AGT protein results in increased expression of CYBA mRNA]] (PMID 23994555)
- Plant Extracts inhibits the reaction [BCL2 mutant form promotes the reaction [AGT protein results in increased expression of CYBA protein]] (PMID 23994555)
- Plant Extracts inhibits the reaction [BCL2 mutant form promotes the reaction [AGT protein results in increased expression of ICAM1 protein]] (PMID 23994555)
- Plant Extracts inhibits the reaction [BCL2 mutant form promotes the reaction [AGT protein results in increased expression of VCAM1 protein]] (PMID 23994555)
- [Plant Extracts co-treated with Resveratrol] results in increased expression of AHCTF1 mRNA (PMID 23557933)
- [Plant Extracts co-treated with Resveratrol] results in increased expression of AHCYL1 mRNA (PMID 23557933)
- [Plant Extracts co-treated with Resveratrol] results in increased expression of AHCYL2 mRNA (PMID 23557933)
- [Plant Extracts co-treated with Resveratrol] results in decreased expression of AHDC1 mRNA (PMID 23557933)
- Plant Extracts binds to and affects the activity of AHR protein (PMID 11064004)
- [Plant Extracts co-treated with Resveratrol] results in increased expression of AIFM1 mRNA (PMID 23557933)
- Plant Extracts results in increased expression of and affects the localization of AIFM1 protein (PMID 26122529)
- Plant Extracts affects the reaction [Lipopolysaccharides affects the expression of AIM2 mRNA] (PMID 28070326)
- [Plant Extracts results in increased abundance of Cannabinoids] inhibits the reaction [TNF protein results in decreased expression of AIMP1 mRNA] (PMID 31250491)
- [Plant Extracts co-treated with Resveratrol] results in decreased expression of AIRE mRNA (PMID 23557933)
- [Plant Extracts co-treated with Resveratrol] results in decreased expression of AJAP1 mRNA (PMID 23557933)
- [Plant Extracts co-treated with Resveratrol] results in increased expression of AK2 mRNA (PMID 23557933)
- [Plant Extracts co-treated with Resveratrol] results in increased expression of AK9 mRNA (PMID 23557933)
- [Plant Extracts co-treated with Resveratrol] results in increased expression of AKAP10 mRNA (PMID 23557933)
- [Plant Extracts co-treated with Resveratrol] results in increased expression of AKAP11 mRNA (PMID 23557933)
- [Plant Extracts co-treated with Resveratrol] results in increased expression of AKAP8 mRNA (PMID 23557933)
- [Plant Extracts co-treated with Resveratrol] results in increased expression of AKAP9 mRNA (PMID 23557933)
- [Plant Extracts co-treated with Resveratrol] results in decreased expression of AKNA mRNA (PMID 23557933)
- [Plant Extracts co-treated with Resveratrol] results in decreased expression of AKR7A2P1 mRNA (PMID 23557933)
- AKT1 mRNA inhibits the reaction [Plant Extracts affects the localization of NFE2L2 protein] (PMID 21840424)
- AKT1 mRNA inhibits the reaction [Plant Extracts results in increased expression of HMOX1 protein] (PMID 21840424)
- Plant Extracts inhibits the reaction [Contrast Media results in decreased phosphorylation of AKT1 protein] (PMID 25603236)
- Plant Extracts inhibits the reaction [Diatrizoate results in decreased phosphorylation of AKT1 protein] (PMID 25603236)
- Plant Extracts inhibits the reaction [INS protein results in decreased phosphorylation of AKT1 protein] (PMID 30914352)
- Plant Extracts inhibits the reaction [Oxygen deficiency results in increased expression of AKT1 mRNA] (PMID 23452621)
- [Plant Extracts co-treated with Resveratrol] results in decreased expression of AKT1S1 mRNA (PMID 23557933)
- Plant Extracts inhibits the reaction [Oxygen deficiency results in increased expression of AKT2 protein] (PMID 23452621)
- Plant Extracts inhibits the reaction [Oxygen deficiency results in increased expression of AKT2 protein modified form] (PMID 23452621)
- [Plant Extracts co-treated with Resveratrol] results in increased expression of ALCAM mRNA (PMID 23557933)
- [Plant Extracts co-treated with Resveratrol] results in increased expression of ALDH2 mRNA (PMID 23557933)
- [Plant Extracts results in increased abundance of Polyphenols] inhibits the reaction [Ethanol results in increased expression of ALDH2 protein] (PMID 19778255)
- [Plant Extracts co-treated with Resveratrol] results in decreased expression of ALDH3A1 mRNA (PMID 23557933)
- [Plant Extracts co-treated with Resveratrol] results in increased expression of ALDH3A2 mRNA (PMID 23557933)
- [Plant Extracts co-treated with Resveratrol] results in increased expression of ALDH9A1 mRNA (PMID 23557933)
- [Plant Extracts co-treated with Resveratrol] results in decreased expression of ALDOB mRNA (PMID 23557933)
- [Plant Extracts co-treated with Resveratrol] results in increased expression of ALG2 mRNA (PMID 23557933)
- [Plant Extracts co-treated with Resveratrol] results in decreased expression of ALG3 mRNA (PMID 23557933)
- [Plant Extracts co-treated with Resveratrol] results in increased expression of ALG6 mRNA (PMID 23557933)
- [Plant Extracts co-treated with Resveratrol] results in increased expression of ALKBH1 mRNA (PMID 23557933)
- [Plant Extracts co-treated with Resveratrol] results in increased expression of ALKBH3 mRNA (PMID 23557933)
- [Plant Extracts co-treated with Resveratrol] results in decreased expression of ALOX15B mRNA (PMID 23557933)
- [Plant Extracts co-treated with Resveratrol] results in increased expression of ALPK1 mRNA (PMID 23557933)
- [Plant Extracts binds to ESR1 protein] which results in increased activity of ALPL protein (PMID 12650720)
- [Plant Extracts co-treated with Resveratrol] results in decreased expression of ALPP mRNA (PMID 23557933)
- [Plant Extracts co-treated with Resveratrol] results in increased expression of ALS2 mRNA (PMID 23557933)
- [Plant Extracts co-treated with Resveratrol] results in decreased expression of AMHR2 mRNA (PMID 23557933)
- [Plant Extracts co-treated with Resveratrol] results in decreased expression of AMIGO1 mRNA (PMID 23557933)
- [Plant Extracts co-treated with Resveratrol] results in increased expression of AMIGO2 mRNA (PMID 23557933)
- [Plant Extracts co-treated with Resveratrol] results in increased expression of AMMECR1L mRNA (PMID 23557933)
- [Plant Extracts co-treated with Resveratrol] results in increased expression of AMY2A mRNA (PMID 23557933)
